Text mining of the figure suggests these Homo sapiens genes: APOA1, TLR4, JAK2, STAT3, IL1B

Caption: Schematic representation of the effects of apoA-I on TNF-α mRNA stabilization in LPS-stimulated macrophages. The results of the present studies revealed the following scheme for the possible mechanisms: apoA-I down-regulates the expression of TNF-α via a post-transcriptional regulation manner in macrophages; when macrophages are treated with apoA-I, the JAK2/STAT3 signaling pathway is activated, and the STAT3 dimers bind to the regulated elements of TTP in the nucleus. Then the expression of TTP is up-regulated, which in turn promotes the degradation of inflammatory cytokine mRNA through its 3′-UTR AREs. Plus sign indicates activation; scissors indicate degradation.
Paper: Tristetraprolin-dependent Post-transcriptional Regulation of Inflammatory Cytokine mRNA Expression by Apolipoprotein A-I. Kai Yin, et al. J Biol Chem. 2011 Apr 22;286(16):13834-13845. PMC3077584, F6
Pathway figure: The effects of apoA-I on TNFA mRNA stabilization in LPS-stimulated macrophages
